MNXR131183: beta-agarase

Reaction: 2 neoagarobiose = Neoagarotetraose + H2O
Mass and charge balanced.
Compounds:
- neoagarobiose (MNXM12441; metacycM:CPD-13433), C12H20O10, charge 0, SMILES OC[C@H]1O[C@@H](O)[C@H](O)[C@@H](O[C@@H]2O[C@H]3CO[C@@H]([C@@H]2O)[C@@H]3O)[C@H]1O
- Neoagarotetraose (MNXM739040; sabiorkM:27508), C24H38O19, charge 0, SMILES OC[C@H]1O[C@@H](O)[C@H](O)[C@@H](O[C@@H]2O[C@H]3CO[C@H]([C@@H]2O)[C@@H]3O[C@@H]2O[C@H](CO)[C@H](O)[C@H](O[C@@H]3O[C@H]4CO[C@@H]([C@@H]3O)[C@@H]4O)[C@H]2O)[C@H]1O
- H2O (WATER; mnx:WATER), H2O, charge 0, SMILES [H]O[H]
EC numbers: 3.2.1.81 (beta-agarase)

The same reaction in each source database:
- SABIO-RK 12242: H2O + Neoagarotetraose = 2 Neoagarobiose
